Pathway figure: Proposed biosynthetic pathway of Ko-Kdo containing lipid A species in respect to LPS assembly
Paper: Kdo hydroxylase is an inner core assembly enzyme in the Ko-containing lipopolysaccharide biosynthesis. Hak Suk Chung, et al. Biochem Biophys Res Commun. ;452(3):789-794. PMC4282518, F4

Caption: Proposed biosynthetic pathway of Ko-Kdo containing lipid A species in respect to LPS assembly. KdoO functions after KdtA but before WaaC in the LPS biosynthesis.
